# (6aR,9R)-N-[(2S)-1-hydroxybutan-2-yl]-4,7-dimethyl-6,6a,8,9-tetrahydroindolo[4,3-fg]quinoline-9-carboxamide
Type: chemical
Organism: Homo sapiens
Identifier: CHEBI:92629

Targets:
1. (6aR,9R)-N-[(2S)-1-hydroxybutan-2-yl]-4,7-dimethyl-6,6a,8,9-tetrahydroindolo[4,3-fg]quinoline-9-carboxamide (chemical) up-regulates the activity of HTR2B by chemical activation. PMID 9459568